MNXR205438: reaction in the MetaNetX namespace

Reaction: (S)-carnitine [side 1] + (4E,7E,10E,13E,16E)-docosapentaenoylcarnitine [side 2] = (S)-carnitine [side 2] + (4E,7E,10E,13E,16E)-docosapentaenoylcarnitine [side 1]
Mass and charge balanced. Transport between compartments.

The same reaction in each source database:
- VMH HMR_2760: L-Carnitine [cytosol] + Adrenyl carnitine [mitochondrion] => Adrenyl carnitine [cytosol] + L-Carnitine [mitochondrion]
- VMH HMR_2764: L-Carnitine [mitochondrion] + docosa-4,7,10,13,16-pentaenoyl carnitine [cytosol] => L-Carnitine [cytosol] + docosa-4,7,10,13,16-pentaenoyl carnitine [mitochondrion]
- VMH HMR_2896: L-Carnitine [cytosol] + Adrenyl carnitine [endoplasmic reticulum] => Adrenyl carnitine [cytosol] + L-Carnitine [endoplasmic reticulum]
- VMH HMR_2898: L-Carnitine [endoplasmic reticulum] + docosa-4,7,10,13,16-pentaenoyl carnitine [cytosol] => L-Carnitine [cytosol] + docosa-4,7,10,13,16-pentaenoyl carnitine [endoplasmic reticulum]
